il10ra (ZFIN:ZDB-GENE-070905-4)
GO-CAM causal activity model. Organism: Danio rerio.

Annotated activities:
- il10ra has cytokine receptor activity [PMID 17371995]
Other statements:
- il10ra (located in membrane) [PMID 17371995]